(+)-trans-carveol dehydrogenase
EC 1.1.1.275
Class: Oxidoreductases > Acting on the CH-OH group of donors > With NAD+ or NADP+ as acceptor
Systematic name: (+)-trans-carveol:NAD+ oxidoreductase
Also called: carveol dehydrogenase

Reaction:
  (+)-trans-carveol + NAD+ = (+)-(S)-carvone + NADH + H+

Reactions in KEGG:
  (+)-trans-Carveol + NAD+ <=> (+)-(S)-Carvone + NADH + H+ (R06117)

Substrates:
  (+)-trans-carveol; NAD+

Products:
  (+)-(S)-carvone; NADH; H+

Pathways:
  Monoterpenoid biosynthesis (map00902)
  Limonene and pinene degradation (map00903)
  Microbial metabolism in diverse environments (map01120)

Comment:
  NADP+ cannot replace NAD+. Forms part of the monoterpenoid biosynthesis pathway in Carum carvi (caraway) seeds.

Orthologs:
  (+)-trans-carveol dehydrogenase (K12466)

History:
  EC 1.1.1.275 created 2003

References:
  Bouwmeester HJ et al. Biosynthesis of the monoterpenes limonene and carvone in the fruit of caraway. I. Demonstration Of enzyme activities and their changes with development Plant Physiol 117:901-12 (1998) PMID:9662532
